Cobalt
Gallus gallus, Comparative Toxicogenomics Database, MeSH D003035

Cobalt results in increased expression of mRNA:
- HMOX1 (PMID 9511760)
